synovial sarcoma, X breakpoint 2 interacting protein
KEGG ortholog K06085
Symbol: SSX2IP, ADIP

Pathways
  IgSF CAM signaling (map04517)
  Adherens junction (map04520)

Functional classification
  KEGG Orthology (KO) > Brite Hierarchies > Protein families: genetic information processing > Chromosome and associated proteins
  Chromosome and associated proteins > Eukaryotic type > Centrosome formation proteins > Pericentriolar materials (PCM) > Centriolar satellite

Genes in model organisms
  Homo sapiens (human): SSX2IP
  Mus musculus (house mouse): Ssx2ip
  Arabidopsis thaliana (thale cress): AT2G18876, AT5G57410
  Rattus norvegicus (rat): Ssx2ip
  Danio rerio (zebrafish): ssx2ipa, si:ch211-286b5.4
  Oryza sativa japonica (Japanese rice): 4345045

Cross-references
  GO: 0042805

References
  de Bruijn DR et al. The cancer-related protein SSX2 interacts with the human homologue of a Ras-like GTPase interactor, RAB3IP, and a novel nuclear protein, SSX2IP. Genes Chromosomes Cancer 34:285-98 (2002) doi:10.1002/gcc.10073
  Barenz F et al. The centriolar satellite protein SSX2IP promotes centrosome maturation. J Cell Biol 202:81-95 (2013) doi:10.1083/jcb.201302122
